Pathway figure: Apoptosis signaling pathways
Paper: Granulosa Cell Apoptosis in the Ovarian Follicle—A Changing View. Sheena L. P. Regan, et al. Front Endocrinol (Lausanne). 2018;9:61. PMC5840209, Figure 3
Automatic matches of the figure's words to Homo sapiens gene names (unchecked): FSHR, BMP6, BIK, BAX, MCL1, BAD

Caption: Apoptosis signaling pathways. Estrogen is a major driver of follicular growth and its effects results in inhibition of apoptosis. There are three main areas of apoptosis inducement: 1. growth factors, 2. death receptors, and 3. cell damage (). Before antral cavity formation ovarian follicle androgens increase the receptor of follicle stimulating hormone (FSH) expression and high levels of BMPR1B activity, possibly via BMP6 and 7, suppress LHR expression (). Antiapoptotic FSH induced cAMP–PKA promote ERK1/2 signaling, which increases Bcl-2 and promotes estrogen production in favor of progesterone synthesis (–). The bone morphogenetic proteins (BMPs) 2, 4, 6, and 7 inhibit progesterone synthesis, which reduces caspase 3, 6, and 7 production during the follicular phase (). Dysregulation of the BMPs induces granzyme B synthesis leading to increased DNA fragmentation (). Fas ligand (FasL) and TNFR activity induces caspase 8 induced DNA fragmentation (). BMP 7 inhibits caspase 3 activity. Estrogen via the estrogen receptor has also been shown to reduce FasL activity (, ). Stress induced apoptosis via p53 causes mitochondrial breakdown via caspase 9 (). Mitochondrial apoptosis is dependent on the ratio of pro and antiapoptotic factors of the Bcl-2 family (). The Akt signaling pathway promotes antiapoptotic activity and is influenced by estrogen and growth factor-induced cAMP-PKA activity (, ).
